Possible Homo sapiens genes, matched automatically to the figure's text: GSK3B, CTNNB1, LRP6, LRP5

Caption: Schematic representation of the canonical Wnt pathway in its on state and its inhibitors. In the presence of active Wnt, β-catenin accumulates in the cytoplasm, then localizes to the nucleus, and activates transcription together with TCF/LEF transcription factors.
Paper: Key signal transduction pathways and crosstalk in cancer: Biological and therapeutic opportunities. Dongliao Fu, et al. Transl Oncol. 2022 Dec;26:101510. PMC9486121, F3
Pathway figure: Key signal transduction pathways and crosstalk in cancer: Biological and therapeutic opportunities
